Cip4, Cdc42-interacting protein 4 (Drosophila melanogaster)
===========================================================

Lipid-related gene in the LIPID MAPS Proteome Database (LMP008858). Gene ID 38534. UniProt Q9VZD7, A8JNK4, M9NE16.

Synonyms: CG11341; CG15015; cip4; dcip4; dCIP4; DCIP4; Dmel\CG15015
Map Location: 64B1-64B2
Similarity: Contains 1 SH3 domain.
Similarity: Contains FCH domain.
GO function: GTPase activating protein binding (IPI); phospholipid binding (ISM)
GO process: cellularization (IMP); cellular protein localization (IMP); imaginal disc-derived wing hair organization (IMP); membrane tubulation (IMP); mesoderm development (IEP); negative regulation of actin filament polymerization (IDA); negative regulation of actin nucleation (IDA); negative regulation of synaptic growth at neuromuscular junction (IMP); protein localization (IMP); regulation of synaptic growth at neuromuscular junction (IDA); signal transduction (IEA)
GO component: cleavage furrow (IDA); midbody (IDA); neuromuscular junction (IDA); plasma membrane (IDA); vesicle membrane (IDA)
Domains: FCH domain; HR1_rho-bd; SH3_domain